Organism: Mus musculus
Source: miRTarBase
Content: experimentally tested microRNA to target interactions; genes are those of the organism named

Repressed targets with strong evidence (1):
- Olr1 (oxidized low density lipoprotein (lectin-like) receptor 1): Luciferase reporter assay, ELISA (site CAGTGTGTACCGTCCCGTGAG); PMID 37426804

Weak evidence from HITS-CLIP聽, PMID 24038734 (1):
- Fasl (Fas ligand)

microRNA: hsa-miR-485-3p
